MNXR162030: Phospholipid: diacylglycerol acyltransferase (16:0/14:0/16:0)

Reaction: 1,2-Diacyl-sn-glycerol(16:0/14:0) (MNXM1091510) + Phosphatidylcholine(16:1(9Z)/16:0) (MNXM1093734) = 1-16:1(9Z)-2-lysophosphatidylcholine (MNXM1091650) + Triacylglycerol (16:0/14:0/16:0) (MNXM1094172)
Not balanced or not checked.

The same reaction in each source database:
- BiGG PLDAGAT_PALM_MYRS_PALM_PC_3_c (Phospholipid: diacylglycerol acyltransferase (16:0/14:0/16:0)): 1-16:1(9Z)-2-lysophosphatidylcholine + Triacylglycerol (16:0/14:0/16:0) = 1,2-Diacyl-sn-glycerol(16:0/14:0) + Phosphatidylcholine(16:1(9Z)/16:0)
